The Glycosylphosphatidylinositol-anchored Protein (GPI-AP) Family (TC 9.A.71)

Transporter Classification Database family. Class 9: Incompletely Characterized Transport Systems; subclass 9.A: Recognized transporters of unknown biochemical mechanism.

The exposure of phosphatidylserine (PS) on the cell surface is a general marker of apoptotic cells. Non-apoptotic PS externalization is induced by several activation stimuli, including engagement of immunoreceptors. Immune cells can also be activated by aggregation of glycosylphosphatidylinositol-anchored proteins (GPI-APs). These proteins lack transmembrane and cytoplasmic domains, but mediate PS externalization. Smrz et al. 2007 showed that GPI-APs in rodent mast cells induce a rapid and reversible externalization of PS by a non-apoptotic mechanism. PS externalization triggered by GPI-AP-specific monoclonal antibodies was dependent on the activity of H+-ATP synthase and several other enzymes involved in mast cell signaling. Disruption of actin cytoskeleton by latrunculin B or of plasma membrane integrity by methyl-beta-cyclodextrin had opposite effects on PS externalization triggered through GPI-AP or the high affinity IgE receptor. PS externalization mediated by GPI-APs was also observed in some other cells, and its extent varied with antibodies used. Effects of different antibodies on PS externalization were additive, indicating that independent stimuli converge onto a signaling pathways leading to PS externalization. This mechanism could contribute to 'inside-out' signaling in response to pathogens and other external activators and/or to initiation of other functions associated with PS externalization. These proteins may be distantly related to those in TC family 8.A.31.

The reaction catalyzed by GPI-AP is:

PS (in) ⇌ PS (out)